Pathway figure: Defective respiration of Δisc1 in the post-diauxic  phase
Paper: ISC1-dependent Metabolic Adaptation Reveals an Indispensable  Role for Mitochondria in Induction of Nuclear Genes during the Diauxic Shift  in Saccharomyces  cerevisiae. Hiroshi Kitagaki, et al. J Biol Chem. 2009 Apr 17;284(16):10818-10830. PMC2667769, F5
Automatic matches of the figure's words to Homo sapiens gene names (unchecked): TDH, CIT, MT-CO2, MT-ATP6

Caption: Defective respiration of Δisc1 in the post-diauxic phase. A, induction ratio of carbon source metabolism pathway genes across diauxic shift in WT and Δisc1. Carbon source metabolism pathway was modified from a review by Schuller (). Red boxes indicate the genes more induced across the diauxic shift in Δisc1 relative to WT according to the ratio of WT (24 h)/WT (4 h)/Δisc1 (24 h)/Δisc1 (4 h). Blue boxes indicate the genes less induced across the diauxic shift in Δisc1 relative to WT. Thickness of the boxes indicates the fold change as shown in the figure. The results are representatives of at least two independent experiments. B, Venn diagram of the number of whole genome (blue), diauxic up-regulated (orange), glucose-repressed (green), and Isc1p-dependent diauxic up-regulated (purple) genes. A cohort of glucose-repressed genes was extracted from glucose pulse experiment (). C, growth of WT and Δisc1 in ethanol-containing media. WT and Δisc1 cells in the post-diauxic phase were inoculated to fresh YPethanol and incubated at 30 °C for the indicated times. D, oxygen consumption rate of whole cells (WT and Δisc1) in the post-diauxic phase was measured during incubation with 2% ethanol. The results are represented as mean ± S.E. of at least two independent experiments.
